superpathway of pyridoxal 5'-phosphate biosynthesis and salvage (PWY0-845)

Organism: Pseudomonas aeruginosa PAO1
Source: PAMDB

Proteins
Pyridoxamine kinase (pdxY, PA5516); Pyridoxine/pyridoxamine 5'-phosphate oxidase (pdxH, PA1049); probable pyridoxamine 5'-phosphate oxidase probable phenazine biosynthesis protein (phzG1, PA4216); probable pyridoxamine 5'-phosphate oxidase (phzG2, PA1905); D-erythrose-4-phosphate dehydrogenase (epd, PA0551); 1-deoxy-D-xylulose-5-phosphate synthase (dxs, PA4044); Pyridoxine 5'-phosphate synthase (pdxJ, PA0773); Erythronate-4-phosphate dehydrogenase (pdxB, PA1375); Phosphoserine aminotransferase (serC, PA3167); conserved hypothetical protein (PA2212); 4-hydroxythreonine-4-phosphate dehydrogenase (pdxA, PA0593)

Metabolites
(2S)-2-amino-3-oxo-4-phosphonooxybutanoate; L-glutamate; 4-phospho-hydroxy-L-threonine; 2-oxoglutarate; 2-oxo-3-hydroxy-4-phosphobutanoate; 3-amino-1-hydroxyacetone+1-phosphate; phosphate; D-glyceraldehyde+3-phosphate; pyruvate; 1-deoxy-D-xylulose+5-phosphate; CO2; NAD+; D-erythrose+4-phosphate; erythronate-4-phosphate; NADH; pyridoxal; H2O; ammonium; oxygen; hydrogen+peroxide; pyridoxal+5%27-phosphate; pyridoxamine; pyridoxamine+5%27-phosphate; pyridoxine; ATP; H+; ADP; pyridoxine+5%27-phosphate